Polypeptide chain elongation in Streptococcus pyogenes serotype M18 (strain MGAS8232)

Class: Protein biosynthesis

Member: Elongation factor P, gene efp (spyM18_1887), UniProt P68775
  Location: Cytoplasm
  Function: Involved in peptide bond synthesis. Stimulates efficient translation and peptide-bond synthesis on native or reconstituted 70S ribosomes in vitro. Probably functions indirectly by altering the affinity of the ribosome for aminoacyl-tRNA, thus increasing their reactivity as acceptors for peptidyl transferase (By similarity).
